Reaction: NAD+ + H2O + 2-Hydroxymuconate semialdehyde <-> NADH + H+ + 2-Hydroxymuconate (SABIO-RK)
Pathways: Benzoate degradation; Degradation of aromatic compounds; Metabolic pathways; Microbial metabolism in diverse environments
KEGG Reaction: R02762